One subsystem of iSF_1195, a genome-scale metabolic model of Shigella flexneri 2a str. 301: 217 reactions and 174 genes (part 1 of 2).

- Chorismate + L-Glutamine => 4-amino-4-deoxychorismate + L-Glutamate in the cytosol. 4-amino-4-deoxychorismate synthase (EC 2.6.1.85), encoded by pabA [SF3379] and pabB [SF1416].
- 4-amino-4-deoxychorismate => 4-Aminobenzoate + H+ + Pyruvate in the cytosol. 4-aminobenzoate synthase (EC 4.1.3.38), encoded by pabC [SF1100].
- 4-Aminobenzoate + 6-hydroxymethyl-dihydropterin pyrophosphate => Dihydropteroate + Diphosphate in the cytosol. Dihydropteroate synthase (EC 2.5.1.15), encoded by folP [SF3217].
- ATP + Dihydropteroate + L-Glutamate => ADP + 7,8-Dihydrofolate + H+ + Phosphate in the cytosol. Dihydrofolate synthase (EC 6.3.2.12, 6.3.2.17), encoded by folC [SF2391].
- 7,8-Dihydrofolate + H+ + NADPH <=> NADP+ + 5,6,7,8-Tetrahydrofolate in the cytosol. Dihydrofolate reductase (EC 1.5.1.3), encoded by ydgB [SF1627] or folA [SF0045].
- Glyceraldehyde 3-phosphate + H+ + Pyruvate => CO2 + 1-deoxy-D-xylulose 5-phosphate in the cytosol. 1-deoxy-D-xylulose 5-phosphate synthase (EC 2.2.1.7), encoded by dxs [SF0357].
- 1-deoxy-D-xylulose 5-phosphate + H+ + NADPH => 2-C-methyl-D-erythritol 4-phosphate + NADP+ in the cytosol. 1-deoxy-D-xylulose reductoisomerase (EC 1.1.1.267), encoded by yaeM [SF0163].
- 2-C-methyl-D-erythritol 4-phosphate + CTP + H+ => 4-(cytidine 5'-diphospho)-2-C-methyl-D-erythritol + Diphosphate in the cytosol. 2-C-methyl-D-erythritol 4-phosphate cytidylyltransferase (EC 2.7.7.60), encoded by ispD [SF2770].
- 4-(cytidine 5'-diphospho)-2-C-methyl-D-erythritol + ATP => 2-phospho-4-(cytidine 5'-diphospho)-2-C-methyl-D-erythritol + ADP + H+ in the cytosol. 4-(cytidine 5'-diphospho)-2-C-methyl-D-erythritol kinase (EC 2.7.1.148), encoded by ipk [SF1211].
- 2-phospho-4-(cytidine 5'-diphospho)-2-C-methyl-D-erythritol => 2-C-methyl-D-erythritol 2,4-cyclodiphosphate + CMP in the cytosol. 2-C-methyl-D-erythritol 2,4-cyclodiphosphate synthase (EC 4.6.1.12), encoded by ispF [SF2769].
- 2-C-methyl-D-erythritol 2,4-cyclodiphosphate + 2 Flavodoxin reduced + H+ => 2 Flavodoxin semi oxidized + 1-hydroxy-2-methyl-2-(E)-butenyl 4-diphosphate + H2O in the cytosol. 2C-methyl-D-erythritol 2,4 cyclodiphosphate dehydratase, encoded by (fldB [SF2881] and ispG [SF2561]) or (fldA [SF0609] and ispG [SF2561]).
- 1-hydroxy-2-methyl-2-(E)-butenyl 4-diphosphate + H+ + NADH => Dimethylallyl diphosphate + H2O + NAD+ in the cytosol. 1-hydroxy-2-methyl-2-(E)-butenyl 4-diphosphate reductase (dmpp) (EC 1.17.1.2), encoded by ispH [SF0026].
- Dimethylallyl diphosphate + Isopentenyl diphosphate => Geranyl diphosphate + Diphosphate in the cytosol. Dimethylallyltranstransferase (EC 2.5.1.1), encoded by ispA [SF0358].
- Geranyl diphosphate + Isopentenyl diphosphate => Farnesyl diphosphate + Diphosphate in the cytosol. Geranyltranstransferase (EC 2.5.1.10), encoded by ispA [SF0358].
- Farnesyl diphosphate + H2O + Protoheme => Heme O + Diphosphate in the cytosol. Heme O synthase (EC 2.5.1.-), encoded by cyoE [SF0369].
- Farnesyl diphosphate + 5 Isopentenyl diphosphate => All-trans-Octaprenyl diphosphate + 5 Diphosphate in the cytosol. Octaprenyl pyrophosphate synthase (EC 2.5.1.90), encoded by ispB [SF3227].
- 1,4-Dihydroxy-2-naphthoate + H+ + All-trans-Octaprenyl diphosphate => 2-Demethylmenaquinol 8 + CO2 + Diphosphate in the cytosol. 1,4-dihydroxy-2-naphthoate octaprenyltransferase (EC 2.5.1.74), encoded by menA [SF4008].
- 2-Demethylmenaquinol 8 + S-Adenosyl-L-methionine => S-Adenosyl-L-homocysteine + H+ + Menaquinol 8 in the cytosol. S-adenosylmethione:2-demthylmenaquinole methyltransferase (menaquinone 8) (EC 2.1.1.163), encoded by ubiE [SF3911].
- 4-Hydroxybenzoate + All-trans-Octaprenyl diphosphate => 3-Octaprenyl-4-hydroxybenzoate + Diphosphate in the cytosol. Hydroxybenzoate octaprenyltransferase (EC 2.5.1.39), encoded by ubiA [SF4165].
- 3-Octaprenyl-4-hydroxybenzoate + H+ => 2-Octaprenylphenol + CO2 in the cytosol. Octaprenyl-hydroxybenzoate decarboxylase (EC 4.1.1.98), encoded by yigC [SF3919] and ubiX [SF2387].
- 2-Octaprenylphenol + 0.5 O2 => 2-Octaprenyl-6-hydroxyphenol in the cytosol. 2-Octaprenylphenol hydroxylase, encoded by ubiB [SF3913].
- 2-Octaprenyl-6-hydroxyphenol + S-Adenosyl-L-methionine => 2-Octaprenyl-6-methoxyphenol + S-Adenosyl-L-homocysteine + H+ in the cytosol. 2-octaprenyl-6-hydroxyphenol methylase (EC 2.1.1.222), encoded by ubiG [SF2312].
- 2-Octaprenyl-6-methoxyphenol + 0.5 O2 => 2-Octaprenyl-6-methoxy-1,4-benzoquinol in the cytosol. 2-octaprenyl-6-methoxyphenol hydroxylase, encoded by ubiH [SF2893].
- 2-Octaprenyl-6-methoxy-1,4-benzoquinol + S-Adenosyl-L-methionine => 2-Octaprenyl-3-methyl-6-methoxy- 1,4-benzoquinol + S-Adenosyl-L-homocysteine + H+ in the cytosol. 2-Octaprenyl-6-methoxy-benzoquinol methylase (EC 2.1.1.201), encoded by ubiE [SF3911].
- 2-Octaprenyl-3-methyl-6-methoxy- 1,4-benzoquinol + 0.5 O2 => 2-Octaprenyl-3-methyl-5-hydroxy-6-methoxy-1,4-benzoquinol in the cytosol. 2-Octaprenyl-3-methyl-6-methoxy-1,4-benzoquinol hydroxylase, encoded by ubiF [SF0620].
- 2-Octaprenyl-3-methyl-5-hydroxy-6-methoxy-1,4-benzoquinol + S-Adenosyl-L-methionine => S-Adenosyl-L-homocysteine + H+ + Ubiquinol-8 in the cytosol. 3-Dimethylubiquinonol 3-methyltransferase (EC 2.1.1.64), encoded by ubiG [SF2312].
- 2-Octaprenyl-3-methyl-6-methoxy- 1,4-benzoquinol + 2 ATP + 3 H2O + NAD+ => 2-Octaprenyl-3-methyl-5-hydroxy-6-methoxy-1,4-benzoquinol + 2 ADP + 3 H+ + NADH + 2 Phosphate in the cytosol. 2-Octaprenyl-3-methyl-6-methoxy-1,4-benzoquinol hydroxylase (anaerobic), no gene assigned.
- 2-Octaprenyl-6-methoxyphenol + 2 ATP + 3 H2O + NAD+ => 2-Octaprenyl-6-methoxy-1,4-benzoquinol + 2 ADP + 3 H+ + NADH + 2 Phosphate in the cytosol. 2-octaprenyl-6-methoxyphenol hydroxylase (anaerobic), no gene assigned.
- 2-Octaprenylphenol + 2 ATP + 3 H2O + NAD+ => 2-Octaprenyl-6-hydroxyphenol + 2 ADP + 3 H+ + NADH + 2 Phosphate in the cytosol. 2-Octaprenylphenol hydroxylase (anaerobic), no gene assigned.
- Farnesyl diphosphate + 8 Isopentenyl diphosphate => 8 Diphosphate + Undecaprenyl diphosphate in the cytosol. Undecaprenyl diphosphate synthase (EC 2.5.1.31), encoded by yaeS [SF0164].
- Isopentenyl diphosphate <=> Dimethylallyl diphosphate in the cytosol. Isopentenyl-diphosphate D-isomerase (EC 5.3.3.2), encoded by SF2875.
- 1-hydroxy-2-methyl-2-(E)-butenyl 4-diphosphate + H+ + NADH => H2O + Isopentenyl diphosphate + NAD+ in the cytosol. 1-hydroxy-2-methyl-2-(E)-butenyl 4-diphosphate reductase (ipdp) (EC 1.17.1.2), encoded by ispH [SF0026].
- 2-C-methyl-D-erythritol 2,4-cyclodiphosphate + NADH => 1-hydroxy-2-methyl-2-(E)-butenyl 4-diphosphate + H2O + NAD+ in the cytosol. 2C-methyl-D-erythritol 2,4 cyclodiphosphate dehydratase, encoded by ispG [SF2561].
- 1-deoxy-D-xylulose 5-phosphate + NAD+ + O-Phospho-4-hydroxy-L-threonine => CO2 + 2 H2O + H+ + NADH + Pyridoxine 5'-phosphate + Phosphate in the cytosol. Pyridoxine 5'-phosphate synthase, encoded by pdxA [SF0049] and pdxJ [SF2626].
- NAD+ + Pyridoxine 5'-phosphate => H+ + NADH + Pyridoxal 5'-phosphate in the cytosol. Pyridoxine 5'-phosphate oxidase (anaerboic, no gene assigned.
- L-Alanine + Pyridoxal 5'-phosphate => Pyridoxamine 5'-phosphate + Pyruvate in the cytosol. Alanine transaminase, encoded by ybjU [SF0825] or glyA [SF2598].
- H2O + Pyridoxamine 5'-phosphate => Phosphate + Pyridoxamine in the cytosol. Hypothetical enyme (EC 3.1.3.74), no gene assigned.
- ATP + Pyridoxamine => ADP + H+ + Pyridoxamine 5'-phosphate in the cytosol. Pyridoxamine kinase (EC 2.7.1.35), encoded by pdxK [SF2473].
- H2O + O2 + Pyridoxamine 5'-phosphate => Hydrogen peroxide + Ammonium + Pyridoxal 5'-phosphate in the cytosol. Pyridoxamine 5'-phosphate oxidase (EC 1.4.3.5), encoded by pdxH [SF1663].
- D-Alanine + Pyridoxal 5'-phosphate => Pyridoxamine 5'-phosphate + Pyruvate in the cytosol. D-alanine transaminase, encoded by glyA [SF2598] or ybjU [SF0825].
- H2O + Pyridoxal 5'-phosphate => Phosphate + Pyridoxal in the cytosol. Pyridoxal 5-phosphate phosphatase (EC 3.1.3.74), encoded by cof [SF0391] or yigL [SF3904] or ybhA [SF0538].
- ATP + Pyridoxal => ADP + H+ + Pyridoxal 5'-phosphate in the cytosol. Pyridoxal kinase (EC 2.7.1.35), encoded by pdxY [SF1661] or pdxK [SF2473].
- O2 + Pyridoxine 5'-phosphate => Hydrogen peroxide + Pyridoxal 5'-phosphate in the cytosol. Pyridoxine 5'-phosphate oxidase (EC 1.4.3.5), encoded by pdxH [SF1663].
- H2O + Pyridoxine 5'-phosphate => Phosphate + Pyridoxine in the cytosol. Pyridoxine 5-phosphate phosphatase (EC 3.1.3.74), encoded by ybhA [SF0538].
- ATP + Pyridoxine => ADP + H+ + Pyridoxine 5'-phosphate in the cytosol. Pyridoxine kinase (EC 2.7.1.35), encoded by pdxK [SF2473].
- ATP + Dehydroglycine + 1-deoxy-D-xylulose 5-phosphate + H+ + IscS with bound sulfur + NADPH => 4-Methyl-5-(2-phosphoethyl)-thiazole + AMP + CO2 + 2 H2O + IscS sulfur acceptor protein + NADP+ + Diphosphate in the cytosol. Thiazole phosphate synthesis, encoded by yfhO [SF2577] and thiF [SF4064] and thiH [SF4062] and thiI and thiS.
- 2-Methyl-4-amino-5-hydroxymethylpyrimidine diphosphate + 4-Methyl-5-(2-phosphoethyl)-thiazole + H+ => Diphosphate + Thiamin monophosphate in the cytosol. Thiamine-phosphate diphosphorylase (EC 2.5.1.3), encoded by thiE [SF4065].
- ATP + Thiamin monophosphate => ADP + Thiamine diphosphate in the cytosol. Thiamine-phosphate kinase (EC 2.7.4.16), encoded by thiL [SF0354].
- H2O + Thiamine diphosphate => H+ + Phosphate + Thiamin monophosphate in the cytosol. Thiamin pyrophosphatase (EC 3.6.1.-, 3.6.1.15), encoded by SF1153.
- ADP + H+ + Thiamine diphosphate => Adenosine thiamine triphosphate + Phosphate in the cytosol. ThDP adenylyl transferase (EC 2.7.7), no gene assigned.
- L-Cysteine + IscS sulfur acceptor protein => L-Alanine + IscS with bound sulfur in the cytosol. ISC Cysteine desulfuration, encoded by yfhO [SF2577].
- L-Alanine + Pimeloyl-[acyl-carrier protein] => 8-Amino-7-oxononanoate + Acyl carrier protein + CO2 in the cytosol. 8-amino-7-oxononanoate synthase (EC 2.3.1.47), encoded by bioF [SF0726].
- 8-Amino-7-oxononanoate + S-Adenosyl-L-methionine <=> S-Adenosyl-4-methylthio-2-oxobutanoate + 7,8-Diaminononanoate in the cytosol. Adenosylmethionine-8-amino-7-oxononanoate transaminase (EC 2.6.1.62), encoded by bioA [SF0725].
- ATP + CO2 + 7,8-Diaminononanoate => ADP + Dethiobiotin + 3 H+ + Phosphate in the cytosol. Dethiobiotin synthase (EC 6.3.3.3), encoded by bioD [SF0728].
- [2Fe-2S] iron-sulfur cluster + S-Adenosyl-L-methionine + Dethiobiotin => [2Fe-1S] desulfurated iron-sulfur cluster + Biotin + 5'-Deoxyadenosine + H+ + L-Methionine in the cytosol. Biotin synthase, encoded by bioB [SF0724].
- [2Fe-1S] desulfurated iron-sulfur cluster + IscS with bound sulfur + IscU scaffold protein => 4 H+ + IscS sulfur acceptor protein + IscU with bound [2Fe-2S] cluster in the cytosol. ISC [2Fe-2S] regeneration, encoded by yfhO [SF2577] and SF2576.
- FADH2 + 2 Fe2+ + 2 IscS with bound sulfur + IscU with bound [2Fe-2S] cluster => FAD + 6 H+ + 2 IscS sulfur acceptor protein + IscU with two bound [2Fe-2S] clusters in the cytosol. ISC [2Fe-2S] Synthesis II, encoded by cyaY [SF3880] and yfhO [SF2577] and SF2576.
- FADH2 + 2 H+ + IscU with two bound [2Fe-2S] clusters => FAD + IscU with bound [4Fe-4S] cluster in the cytosol. ISC [4Fe-4S] Reduction, encoded by SF2576.
- 4 H+ + IscU with bound [4Fe-4S] cluster => [4Fe-4S] iron-sulfur cluster + IscU scaffold protein in the cytosol. ISC [4Fe-4S] Transfer, encoded by iscA [SF2575] and SF2576.
- 2 [4Fe-4S] iron-sulfur cluster + Hydrogen peroxide + 2 H+ => 2 [3Fe-4S] damaged iron-sulfur cluster + 2 Iron (Fe3+) + 2 H2O in the cytosol. Iron-sulfur cluster damage (peroxide, spontaneous), spontaneous (no gene).
- [3Fe-4S] damaged iron-sulfur cluster + Fe2+ => [4Fe-4S] iron-sulfur cluster in the cytosol. Iron-sulfur cluster repair, encoded by ytfE [SF4277].
- 2 [4Fe-4S] iron-sulfur cluster + 2 H+ + 2 Nitric oxide => 2 [3Fe-4S] damaged iron-sulfur cluster + 2 Iron (Fe3+) + H2O + Nitrous oxide in the cytosol. Iron-sulfur cluster damage (nitrous oxide, spontaneous), spontaneous (no gene).
- FADH2 + 2 Iron (Fe3+) => FAD + 2 Fe2+ + 2 H+ in the cytosol. Fe(III) reduction, encoded by fre [SF3920].
- Fe2+ + Protoporphyrin => 2 H+ + Protoheme in the cytosol. Ferrochelatase (EC 4.99.1.1), encoded by hemH [SF0420].
- FADH2 + 2 Fe2+ + 2 IscS with bound sulfur + IscU scaffold protein => FAD + 6 H+ + 2 IscS sulfur acceptor protein + IscU with bound [2Fe-2S] cluster in the cytosol. ISC [2Fe-2S] Synthesis, encoded by cyaY [SF3880] and yfhO [SF2577] and SF2576.
- 4 H+ + IscU with bound [2Fe-2S] cluster => [2Fe-2S] iron-sulfur cluster + IscU scaffold protein in the cytosol. ISC [2Fe-2S] Transfer, encoded by iscA [SF2575] and SF2576.
- ATP + FADH2 + 2 Fe2+ + H2O + SufBCD scaffold complex + 2 SufSE with bound sulfur => ADP + FAD + 7 H+ + Phosphate + SufBCD with bound [2Fe-2S] cluster + 2 SufSE sulfur acceptor complex in the cytosol. SUF [2Fe-2S] Synthesis, encoded by cyaY [SF3880] and ynhE [SF1713] and sufC [SF1712] and ynhC [SF1711] and ynhA [SF1708] and sufS.
- ATP + FADH2 + 2 Fe2+ + H2O + SufBCD with bound [2Fe-2S] cluster + 2 SufSE with bound sulfur => ADP + FAD + 7 H+ + Phosphate + SufBCD with two bound [2Fe-2S] clusters + 2 SufSE sulfur acceptor complex in the cytosol. SUF [2Fe-2S] Synthesis II, encoded by cyaY [SF3880] and ynhE [SF1713] and sufC [SF1712] and ynhC [SF1711] and ynhA [SF1708] and sufS.
- FADH2 + 2 H+ + SufBCD with two bound [2Fe-2S] clusters => FAD + SufBCD with bound [4Fe-4S] cluster in the cytosol. SUF [4Fe-4S] Reduction, encoded by ynhE [SF1713] and sufC [SF1712] and ynhC [SF1711].
- 4 H+ + SufBCD with bound [4Fe-4S] cluster => [4Fe-4S] iron-sulfur cluster + SufBCD scaffold complex in the cytosol. SUF [4Fe-4S] Transfer, encoded by sufA [SF1714] and ynhE [SF1713] and sufC [SF1712] and ynhC [SF1711].
- [4Fe-4S] iron-sulfur cluster + 2 S-Adenosyl-L-methionine + H+ + NAD+ + Octanoate (protein bound) => [2Fe-2S] iron-sulfur cluster + 2 5'-Deoxyadenosine + 2 Fe2+ + Lipoate (protein bound) + 2 L-Methionine + NADH in the cytosol. Lipoate synthase, encoded by lipA [SF0653].
- 5'-Deoxyadenosine + H2O => 5'-deoxyribose + Adenine in the cytosol. 5'-deoxyadenosine nuclosidase, encoded by pfs [SF0151].
- Fe2+ + Sirohydrochlorin => 3 H+ + Siroheme in the cytosol. Sirohydrochlorin ferrochelatase (EC 4.99.1.4), encoded by cysG [SF3387].
- [2Fe-1S] desulfurated iron-sulfur cluster + ATP + H2O + SufBCD scaffold complex + SufSE with bound sulfur => ADP + 5 H+ + Phosphate + SufBCD with bound [2Fe-2S] cluster + SufSE sulfur acceptor complex in the cytosol. SUF [2Fe-2S] regeneration, encoded by ynhE [SF1713] and sufC [SF1712] and ynhC [SF1711] and ynhA [SF1708] and sufS.
- 4 H+ + SufBCD with bound [2Fe-2S] cluster => [2Fe-2S] iron-sulfur cluster + SufBCD scaffold complex in the cytosol. SUF [2Fe-2S] Transfer, encoded by sufA [SF1714] and ynhE [SF1713] and sufC [SF1712] and ynhC [SF1711].
- L-Cysteine + SufSE sulfur acceptor complex => L-Alanine + SufSE with bound sulfur in the cytosol. SUF Cysteine desulfuration, encoded by ynhA [SF1708] and sufS.
- IscS with bound sulfur + MoaD Protein with bound AMP + NADH => AMP + IscS sulfur acceptor protein + MoaD Protein with thiocarboxylate + NAD+ in the cytosol. MoaD sulfuration (nadh, assumed), encoded by yfhO [SF2577] and moaD [SF0734].
- Cyclic pyranopterin monophosphate + Copper + 2 MoaD Protein with thiocarboxylate => 5 H+ + 2 MoaD Protein with carboxylate + Molybdopterin in the cytosol. Molybdopterin synthase, encoded by moaD [SF0734] and moaE [SF0735].
- ATP + H+ + MoaD Protein with carboxylate => MoaD Protein with bound AMP + Diphosphate in the cytosol. Molybdopterin synthase sulfurylase, encoded by moeB [SF0776].
- ATP + H+ + Molybdopterin => Adenylated molybdopterin + Diphosphate in the cytosol. Molybdopterin adenylyltransferase (EC 2.7.7.75), encoded by mogA [SF0010].
- Adenylated molybdopterin + Tungsten binding cofactor => AMP + Tungsten bispterin cofactor + Copper in the cytosol. Tungsten bispterin cofactor synthase, encoded by moeA [SF0777].
- Tungsten bispterin cofactor + GTP + H+ => Tungsten bispterin cofactor mono-guanine dinucleotide + Diphosphate in the cytosol. Tungsten bispterin guanine dinucleotide synthase (single GDP), encoded by mobA [SF3928] or (mobA [SF3928] and mobB [SF3927]).
- Tungsten bispterin cofactor mono-guanine dinucleotide + GTP + H+ => Tungsten bispterin cofactor guanine dinucleotide + Diphosphate in the cytosol. Tungsten bispterin guanine dinucleotide synthase, encoded by mobA [SF3928] or (mobA [SF3928] and mobB [SF3927]).
- Molybdenum cofactor + Adenylated molybdopterin => AMP + Bis-molybdenum cofactor + Copper in the cytosol. Bis-molybdenum cofactor synthase, encoded by moeA [SF0777].
- Bis-molybdenum cofactor + GTP + H+ => Bis-molybdopterin mono-guanine dinucleotide + Diphosphate in the cytosol. Bis-molybdopterin guanine dinucleotide synthase (single GDP), encoded by mobA [SF3928] or (mobA [SF3928] and mobB [SF3927]).
- Bis-molybdopterin mono-guanine dinucleotide + GTP + H+ => Bis-molybdopterin guanine dinucleotide + Diphosphate in the cytosol. Bis-molybdopterin guanine dinucleotide synthase, encoded by mobA [SF3928] or (mobA [SF3928] and mobB [SF3927]).
- 2 H+ + Molybdate + Adenylated molybdopterin => AMP + Copper + H2O + Molybdenum cofactor in the cytosol. Molybdenum cofactor synthase, encoded by moeA [SF0777].
- GTP + H+ + Molybdenum cofactor => Molybdopterin guanine dinucleotide + Diphosphate in the cytosol. Molybdopterin guanine dinucleotide synthase, encoded by mobA [SF3928] or (mobA [SF3928] and mobB [SF3927]).
- 2 H+ + Adenylated molybdopterin + Tungstate => AMP + Copper + H2O + Tungsten binding cofactor in the cytosol. Tungsten pterin cofactor synthase, encoded by moeA [SF0777].
- ATP + L-Cysteine + 1-deoxy-D-xylulose 5-phosphate + L-Tyrosine => 4-Hydroxy-benzyl alcohol + 4-Methyl-5-(2-phosphoethyl)-thiazole + L-Alanine + AMP + CO2 + H2O + H+ + Diphosphate in the cytosol. Thiazole phosphate synthesis, encoded by yfhO [SF2577] and thiF [SF4064] and (thiH [SF4062] and thiG [SF4063]) and SF0360 and thiS.
- ATP + L-Cysteine + L-Glutamate => ADP + Gamma-L-Glutamyl-L-cysteine + H+ + Phosphate in the cytosol. Gamma-glutamylcysteine synthetase (EC 6.3.2.2), encoded by gshA [SF2715].
- ATP + Gamma-L-Glutamyl-L-cysteine + Glycine => ADP + Reduced glutathione + H+ + Phosphate in the cytosol. Glutathione synthetase (EC 6.3.2.3), encoded by gshB [SF2938].
- Formaldehyde + Reduced glutathione <=> Hydroxymethylglutathione in the cytosol. Formaldehyde glutathione ligase (spontaneous) (EC 4.4.1.22), spontaneous (no gene).
- Oxidized glutathione + H+ + NADPH <=> 2 Reduced glutathione + NADP+ in the cytosol. Glutathione oxidoreductase (EC 1.8.1.7), encoded by gor [SF3531].
- ATP + L-Glutamate + TRNA (Glu) => AMP + L-Glutamyl-tRNA(Glu) + Diphosphate in the cytosol. Glutamyl-tRNA synthetase (EC 6.1.1.17, 6.1.1.24), encoded by gltX [SF2462].
- L-Glutamyl-tRNA(Glu) + H+ + NADPH => L-Glutamate 1-semialdehyde + NADP+ + TRNA (Glu) in the cytosol. Glutamyl-tRNA reductase (EC 1.2.1.70), encoded by hemA [SF1213].
- L-Glutamate 1-semialdehyde <=> 5-Amino-4-oxopentanoate in the cytosol. Glutamate-1-semialdehyde aminotransferase (EC 5.4.3.8), encoded by hemL [SF0146].
- 2 5-Amino-4-oxopentanoate => 2 H2O + H+ + Porphobilinogen in the cytosol. Porphobilinogen synthase (EC 4.2.1.24), encoded by hemB [SF0249].
- H2O + 4 Porphobilinogen => Hydroxymethylbilane + 4 Ammonium in the cytosol. Hydroxymethylbilane synthase (EC 2.5.1.61, 4.3.1.8), encoded by hemC [SF3877].
- Hydroxymethylbilane => H2O + Uroporphyrinogen III in the cytosol. Uroporphyrinogen-III synthase (EC 4.2.1.75), encoded by hemD [SF3876].
- 2 S-Adenosyl-L-methionine + Uroporphyrinogen III => 2 S-Adenosyl-L-homocysteine + Dihydrosirohydrochlorin + H+ in the cytosol. Uroporphyrinogen methyltransferase (EC 2.1.1.107), encoded by hemX [SF3875] or cysG [SF3387].
- Dihydrosirohydrochlorin + NAD+ => H+ + NADH + Sirohydrochlorin in the cytosol. Sirohydrochlorin dehydrogenase (NAD) (EC 1.3.1.76), encoded by cysG [SF3387].
- Co2+ + Dihydrosirohydrochlorin => Cobalt-precorrin-2 + 2 H+ in the cytosol. Sirohydrochlorin cobaltochelatase (EC 4.99.1.3), encoded by cysG [SF3387].

Subsystem: Cofactor and Prosthetic Group Biosynthesis